enviPath rule bt0352-4297.2: 1-Methyl-2-oxo derivative + 2-Oxopent-4-enoate derivative > Acetate + RH + Pyruvate derivative + Acetaldehyde or Ketone

[#8:4]=[#6;D3,D4H1;R0:1](-[#6:2])!@-[#6:3]-[#6:8](=[O:10])-[#6:7](-[#8-:6])=[O:9]>>[#6:3]-[#6:8](=[O:10])-[#6:7](-[#8-:6])=[O:9].[#6:2]-[#6:1](-[#8-])=[O:4]
[#8:4]=[#6;D3,D4H1;R0:1](-[#6:2])!@-[#6:3]-[#6:8](=[O:10])-[#6:7](-[#8-:6])=[O:9]
[#6:3]-[#6:8](=[O:10])-[#6:7](-[#8-:6])=[O:9].[#6:2]-[#6:1](-[#8-])=[O:4]